# Lamivudine and raltegravir
KEGG drug D10754
Also called: Lamivudine and raltegravir potassium; Dutrebis (TN)

## Properties
  Component: Lamivudine, (Raltegravir potassium | Raltegravir)

## Efficacy
  Antiviral

## Targets
  HIV-1 reverse transcriptase
  HIV-1 integrase

## Pathways of the targets
  Viral genome structure (ko03230)
  Viral replication (ko03240)
  Viral life cycle - HIV-1 (ko03250)

## Class
  Antiviral
  DG03107  Anti-HIV agent

## Classification
  Anatomical Therapeutic Chemical (ATC) classification > J ANTIINFECTIVES FOR SYSTEMIC USE > J05 ANTIVIRALS FOR SYSTEMIC USE > J05A DIRECT ACTING ANTIVIRALS > J05AR Antivirals for treatment of HIV infections, combinations > J05AR16 Lamivudine and raltegravir
  Drug groups > Antiviral > DG03107  Anti-HIV agent
  Antimicrobials > Antivirals > Genome replication inhibitor > HIV integrase inhibitor
  New drug approvals in Europe [br08329.html] > European public assessment reports (EPAR) authorised medicine

## Comment
  Treatment of HIV infection
  ATC code: J05AR16

## Cross-references
  PubChem: 273220350
